Disease: Hypoalphalipoproteinemia
KEGG disease H00930
Category: Inherited metabolic disorder

Hypoalphalipoproteinemia is a common finding in patients with premature coronary artery disease. Familial hypoalphalipoproteinemia syndromes are phenotypically heterogeneous. One form is associated with abnormal cellular cholesterol efflux caused by heterozygous mutations at the ABCA1 gene. Other forms are primary hypoalphalipoproteinemia caused by mutations of APOA1 gene.

Genes:
* ABCA1 (ATP binding cassette subfamily A member 1)
* APOA1 (apolipoprotein A1)

Pathways:
* Fat digestion and absorption (hsa04975)
* Cholesterol metabolism (hsa04979)

Networks:
* Efferocytosis (nt06535)

Subgroups:
* Lecithin:cholesterol acyltransferase deficiency
* Tangier disease

Classification:
* Human diseases in ICD-11 classification > 05 Endocrine, nutritional or metabolic diseases > Metabolic disorders > Disorders of lipoprotein metabolism or certain specified lipidaemias > 5C81  Hypolipoproteinaemia
* Pathway-based classification of diseases > Cellular processes > nt06535  Efferocytosis

Comment:
* Tangier disease [DS:H00159] is also caused by mutations of ABCA1.

Cross-references:
* ICD-11: 5C81.0
* MeSH: D052456
* OMIM: 604091 618463 619836

References:
* Timmins JM et al. Targeted inactivation of hepatic Abca1 causes profound hypoalphalipoproteinemia and kidney hypercatabolism of apoA-I. J Clin Invest 115:1333-42 (2005) PMID:15841208 [ABCA1]
* Mott S et al. Decreased cellular cholesterol efflux is a common cause of familial hypoalphalipoproteinemia: role of the ABCA1 gene mutations. Atherosclerosis 152:457-68 (2000) PMID:10998475 [ABCA1]
* Esperon P et al. A new APOA1 mutation with severe HDL-cholesterol deficiency and premature coronary artery disease. Clin Chim Acta 388:222-4 (2008) PMID:17991432 [APOA1]
* Yamakawa-Kobayashi K et al. Frequent occurrence of hypoalphalipoproteinemia due to mutant apolipoprotein A-I gene in the population: a population-based survey. Hum Mol Genet 8:331-6 (1999) PMID:9931341 [APOA1, intermediate]
